# slc23
Organism: Homo sapiens
Source: Surfaceome, functional category of intercellular communication
Parent category: transporter

Members (2):
- SLC23A1, SLC23A2